Model Status (CellML model, repository ModelEngineering/ExplorerSB)

Publication: PMID 15505083

This CellML version of the model has been checked in COR and OpenCell. The units are consistent and the model runs to recreate the published results. This is the tissue version of the model - to use this model embedded within tissue, set the initial value of the variable tissue in component Environment to 1.
In the paper described here, Thomas Hund and Yoram Rudy present a detailed, and physiologically realistic, mathematical model of a canine ventricular cell. Model simulations are able to recreate the rate-dependent phenomena associated with ion-channel kinetics, action potential properties, and calcium ion handling. The model is based on an epicardial myocyte because these cells contain the largest transient outward potassium current (when compared with endocardial or midmyocardial myocytes). The calcium/calmodulin-dependent protein kinase (CaMKII) regulatory pathway was embedded within the electrophysiological model, incorporating calcium-release formulation, calcium subspace, and dynamic chloride handling. Results from the model simulations revealed CaMKII is an important determinant of the rate dependence of the calcium transient, but not of the action potential duration, which depends instead on the ion-channel kinetics.
The complete original paper reference is cited below:
Rate dependence and regulation of action potential and calcium transient in a canine cardiac ventricular cell model, Thomas J. Hund and Yoram Rudy, 2004,Circulation, 110, 3168-3174. PubMed ID: 15505083

Component Environment
  values: F = 96485 C per mole, K_o = 5.4 mM, Ca_o = 1.8 mM, Na_o = 140 mM, Cl_o = 100 mM, FonRT = 0.0374359 per mV, tissue = 0
Component cell
  values: V = -85.7818 mV, l = 0.01 cm, a = 0.0011 cm, stim_offset = 0 ms, stim_period = 1000 ms, stim_duration = 3 ms, stim_amplitude = -15 uA per uF
  vcell = 1000 * pi * a * a * l
  ageo = 2 * pi * a * a + 2 * pi * a * l
  Acap = ageo * 2
  vmyo = vcell * 0.68
  vmito = vcell * 0.26
  vsr = vcell * 0.06
  vnsr = vcell * 0.0552
  vjsr = vcell * 0.0048
  vss = vcell * 0.02
  AF = Acap / F
  past = floor(time / stim_period) * stim_period
  i_Stim = {stim_amplitude if time - past >= stim_offset and time - past <= stim_offset + stim_duration; otherwise 0}
  caiont = ICaL + ICab + IpCa - 2 * INaCa
  naiont = INa + 3 * INaCa + 3 * INaK + INal
  kiont = IKr + IKs + IK1 + IKp - 2 * INaK + Ito + 0.5 * i_Stim
  clont = IClb + Ito2 + 0.5 * i_Stim
  d(V)/dtime = -(naiont + kiont + caiont + clont)
Component INa
  values: H = 0.987318, m = 0.00135654, J = 0.991925
  GNa = {8.25 if tissue = 0; otherwise 4 * 8.25}
  gNa = GNa * m * m * m * H * J
  INa = gNa * (V - ENa)
  ah = {0 if V >= -40; otherwise 0.135 * exp((80 + V) / (-6.8))}
  aj = {0 if V >= -40; otherwise ((-127140) * exp(0.2444 * V) - 3.474e-05 * exp((-0.04391) * V)) * 1 * (V + 37.78) / (1 + exp(0.311 * (V + 79.23)))}
  bh = {1 / (0.13 * (1 + exp((V + 10.66) / (-11.1)))) if V >= -40; otherwise 3.56 * exp(0.079 * V) + 310000 * exp(0.35 * V)}
  bj = {0.3 * exp((-2.535e-07) * V) / (1 + exp((-0.1) * (V + 32))) if V >= -40; otherwise 0.1212 * exp((-0.01052) * V) / (1 + exp((-0.1378) * (V + 40.14)))}
  am = 0.32 * 1 * (V + 47.13) / (1 - exp((-0.1) * (V + 47.13)))
  bm = 0.08 * exp((-V) / 11)
  d(H)/dtime = ah * (1 - H) - bh * H
  d(m)/dtime = am * (1 - m) - bm * m
  d(J)/dtime = aj * (1 - J) - bj * J
Component ICaL
  values: d = 1.64013e-06, dp = 8.98231, f = 0.999962, fca = 0.978366, fca2 = 0.893053, f2 = 0.992235, pca = 0.000243 L per F ms, gacai = 1, gacao = 0.341
  ibarca = pca * 4 * (V - 15) * F * FonRT * (gacai * Ca_ss * exp(2 * (V - 15) * FonRT) - gacao * Ca_o) / (exp(2 * (V - 15) * FonRT) - 1)
  ICaL = {d^dp * f * f2 * fca * fca2 * ibarca if tissue = 0; otherwise d * f * f2 * fca * fca2 * ibarca}
  dss = 1 / (1 + exp((-(V - 4)) / 6.74))
  taud = 0.59 + 0.8 * exp(0.052 * (V + 13)) / (1 + exp(0.132 * (V + 13)))
  fss = 0.7 / (1 + exp((V + 17.12) / 7)) + 0.3
  f2ss = 0.77 / (1 + exp((V + 17.12) / 7)) + 0.23
  tauf = 1 / (0.2411 * exp(-(0.045 * (V - 9.6914))^2) + 0.0529)
  tauf2 = 1 / (0.0423 * exp(-(0.059 * (V - 18.5726))^2) + 0.0054)
  dpss = 9 - 8 / (1 + exp((-(V + 65)) / 3.4))
  fcass = 0.3 / (1 - ICaL / 0.05) + 0.55 / (1 + Ca_ss / 0.003) + 0.15
  fca2ss = 1 / (1 - ICaL / 0.01)
  taufca = 10 * CaMKactive / (0.15 + CaMKactive) + 1 / (1 + Ca_ss / 0.003) + 0.5
  taufca2 = 300 / (1 + exp((-ICaL - 0.175) / 0.04)) + 125
  d(d)/dtime = (dss - d) / taud
  d(dp)/dtime = (dpss - dp) / 10
  d(f)/dtime = (fss - f) / tauf
  d(f2)/dtime = (f2ss - f2) / tauf2
  d(fca)/dtime = (fcass - fca) / taufca
  d(fca2)/dtime = (fca2ss - fca2) / taufca2
Component IK1
  ak1 = 1.02 / (1 + exp(0.2385 * (V - EK - 59.215)))
  bk1 = (0.49124 * exp(0.08032 * (V - EK + 5.476)) + 1 * exp(0.06175 * (V - EK - 594.31))) / (1 + exp((-0.5143) * (V - EK + 4.753)))
  IK1 = 0.5 * sqrt(K_o / 5.4) * ak1 / (ak1 + bk1) * (V - EK)
Component IKr
  values: xr = 7.24074e-06
  gkr = 0.0138542 * sqrt(K_o / 5.4)
  r = 1 / (1 + exp((V + 10) / 15.4))
  IKr = gkr * xr * r * (V - EK)
  xrss = 1 / (1 + exp((-(V + 10.085)) / 4.25))
  tauxr = 1 / (0.0006 * (V - 1.7384) / (1 - exp((-0.136) * (V - 1.7384))) + 0.0003 * (V + 38.3608) / (exp(0.1522 * (V + 38.3608)) - 1))
  d(xr)/dtime = (xrss - xr) / tauxr
Component IKs
  values: xs1 = 0.0198831, xs2 = 0.0198907
  gks = 0.0248975 * (1 + 0.6 / (1 + (3.8e-05 / Ca_i)^1.4))
  xss = 1 / (1 + exp((-(V - 10.5)) / 24.7))
  tauxs = 1 / (7.61e-05 * (V + 44.6) / (1 - exp((-9.97) * (V + 44.6))) + 0.00036 * (V - 0.55) / (exp(0.128 * (V - 0.55)) - 1))
  IKs = gks * xs1 * xs2 * (V - EKs)
  d(xs1)/dtime = (xss - xs1) / tauxs
  d(xs2)/dtime = (xss - xs2) / tauxs / 2
Component Ito
  values: gitodv = 0.19 mS per uF, ydv = 0.0139708, ydv2 = 0.999965, zdv = 0.829206
  rv = exp(V / 300)
  ay = 25 * exp((V - 40) / 25) / (1 + exp((V - 40) / 25))
  by = 25 * exp((-(V + 90)) / 25) / (1 + exp((-(V + 90)) / 25))
  ay2 = 0.03 / (1 + exp((V + 60) / 5))
  by2 = 0.2 * exp((V + 25) / 5) / (1 + exp((V + 25) / 5))
  ay3 = 0.00225 / (1 + exp((V + 60) / 5))
  by3 = 0.1 * exp((V + 25) / 5) / (1 + exp((V + 25) / 5))
  Ito = gitodv * ydv^3 * ydv2 * zdv * rv * (V - EK)
  d(ydv)/dtime = ay * (1 - ydv) - by * ydv
  d(ydv2)/dtime = ay2 * (1 - ydv2) - by2 * ydv2
  d(zdv)/dtime = ay3 * (1 - zdv) - by3 * zdv
Component INaK
  values: kmnai = 10 mM, kmko = 1.5 mM, ibarnak = 0.61875 uA per uF
  sigma = (exp(Na_o / 67.3) - 1) / 7
  fnak = 1 / (1 + 0.1245 * exp((-0.1) * V * FonRT) + 0.0365 * sigma * exp((-V) * FonRT))
  INaK = ibarnak * fnak * 1 / (1 + (kmnai / Na_i)^2) * K_o / (K_o + kmko)
Component INaCa
  values: KmCa = 0.000125 mM, NCXmax = 4.5 uA per uF, ksat = 0.27, eta = 0.35, KmNai = 12.3 mM, KmNao = 87.5 mM, KmCai = 0.0036 mM, KmCao = 1.3 mM
  ca_i_NaCa = 1.5 * Ca_i
  allo = 1 / (1 + (KmCa / ca_i_NaCa)^2)
  num = Na_i^3 * Ca_o * exp(eta * V * FonRT) - Na_o^3 * ca_i_NaCa * exp((eta - 1) * V * FonRT)
  denom1 = 1 + ksat * exp((eta - 1) * V * FonRT)
  denom2 = KmCao * Na_i^3 + KmNao^3 * ca_i_NaCa + KmNai^3 * Ca_o * (1 + ca_i_NaCa / KmCai)
  denom3 = KmCai * Na_o^3 * (1 + (Na_i / KmNai)^3) + Na_i^3 * Ca_o + Na_o^3 * ca_i_NaCa
  INaCa = NCXmax * allo * num / (denom1 * (denom2 + denom3))
Component IKp
  IKp = 0.00276 * (V - EK) / (1 + exp((7.488 - V) / 5.98))
Component IpCa
  values: ibarpca = 0.0575 uA per uF, kmpca = 0.0005 mM
  IpCa = ibarpca * Ca_i / (kmpca + Ca_i)
Component ICab
  ICab = 1.99508e-07 * 4 * V * F * FonRT * (Ca_i * exp(2 * V * FonRT) - 0.341 * Ca_o) / (exp(2 * V * FonRT) - 1)
Component Ito2
  values: PCl = 4e-07 L per F ms, AA = 0.000816605, Kmto2 = 0.1502 mM
  Ito2_max = PCl * V * F * FonRT * (Cl_i - Cl_o * exp(V * FonRT)) / (1 - exp(V * FonRT))
  AAss = 1 / (1 + Kmto2 / Ca_ss)
  Ito2 = Ito2_max * AA
  d(AA)/dtime = (AAss - AA) / 1
Component IClb
  values: GClb = 0.000225 mS per uF
  IClb = GClb * (V - ECl)
Component INal
  values: GNaL = 0.0065 mS per uF, mL = 0.00135654, hL = 0.261307
  INal = GNaL * mL^3 * hL * (V - ENa)
  amL = 0.32 * 1 * (V + 47.13) / (1 - exp((-0.1) * (V + 47.13)))
  bmL = 0.08 * exp((-V) / 11)
  hLss = 1 / (1 + exp((V + 91) / 6.1))
  d(mL)/dtime = amL * (1 - mL) - bmL * mL
  d(hL)/dtime = (hLss - hL) / 600
Component reversal_potentials
  values: prnak = 0.01833
  ENa = ln(Na_o / Na_i) / FonRT
  EK = ln(K_o / K_i) / FonRT
  EKs = ln((K_o + prnak * Na_o) / (K_i + prnak * Na_i)) / FonRT
  ECl = (-ln(Cl_o / Cl_i)) / FonRT
Component Irel
  values: dtau_rel_max = 10 ms, CaMK0 = 0.05, Km = 0.0015 mM, KmCaMK = 0.15, CaMKtrap = 0.0211237, ro = 0, ri = 0.862667
  CaMKbound = CaMK0 * (1 - CaMKtrap) / (1 + Km / Ca_ss)
  CaMKactive = CaMKbound + CaMKtrap
  Grel = 3000 * vg
  vg = {1 / (1 + exp((ibarca + 13) / 5)) if tissue = 0; otherwise 1}
  cafac = 1 / (1 + exp((ICaL + 0.05) / 0.015))
  dro_inf = Ca_jsr^1.9 / (Ca_jsr^1.9 + (49.28 * Ca_ss / (Ca_ss + 0.0028))^1.9)
  dtau_rel = dtau_rel_max * CaMKactive / (KmCaMK + CaMKactive)
  ross = dro_inf / ((1 / ICaL)^2 + 1)
  riss = 1 / (1 + exp((Ca_ss - 0.0004 + 0.002 * cafac) / 2.5e-05))
  tauri = 3 + dtau_rel + (350 - dtau_rel) / (1 + exp((Ca_ss - 0.003 + 0.003 * cafac) / 0.0002))
  irelcicr = Grel * ro * ri * (Ca_jsr - Ca_ss)
  d(ro)/dtime = (ross - ro) / 3
  d(ri)/dtime = (riss - ri) / tauri
  d(CaMKtrap)/dtime = 0.05 * CaMKactive * (CaMKactive - CaMKtrap) - 0.00068 * CaMKtrap
Component Iup_Ileak
  values: dKmPLBmax = 0.00017 mM, dJupmax = 0.75, iupmax = 0.004375 mM per ms, Kmup = 0.00092 mM, nsrmax = 15 mM
  dKmPLB = dKmPLBmax * CaMKactive / (KmCaMK + CaMKactive)
  dJup = dJupmax * CaMKactive / (KmCaMK + CaMKactive)
  iup = (dJup + 1) * iupmax * Ca_i / (Ca_i + Kmup - dKmPLB)
  ileak = iupmax * Ca_nsr / nsrmax
Component Idiff_Itr
  idiff = (Ca_ss - Ca_i) / 0.2
  itr = (Ca_nsr - Ca_jsr) / 120
Component Na
  values: Na_i = 12.9724 mM, CTNaClmax = 9.8443e-06 mM per ms
  CTNaCl = CTNaClmax * (ENa - ECl)^4 / ((ENa - ECl)^4 + 87.8251^4)
  d(Na_i)/dtime = (-naiont) * AF / vmyo + CTNaCl
Component K
  values: K_i = 135.47 mM, CTKClmax = 7.0756e-06 mM per ms
  CTKCl = CTKClmax * (EK - ECl) / (EK - ECl + 87.8251)
  d(K_i)/dtime = (-kiont) * AF / vmyo + CTKCl
Component Cl
  values: Cl_i = 15.5921 mM
  d(Cl_i)/dtime = clont * AF / vmyo + CTNaCl + CTKCl
Component Ca
  values: Ca_i = 0.000121317 mM, Ca_jsr = 1.73758 mM, Ca_nsr = 1.83282 mM, Ca_ss = 0.000122713 mM, kmt = 0.0005 mM, kmc = 0.00238 mM, tbar = 0.07 mM, cbar = 0.05 mM, kmcsqn = 0.8 mM, csqnbar = 10 mM, BSRmax = 0.047 mM, KmBSR = 0.00087 mM, BSLmax = 1.124 mM, KmBSL = 0.0087 mM
  d(Ca_i)/dtime = bmyo * ((-(ICab + IpCa - 2 * INaCa)) * AF / (vmyo * 2) + (ileak - iup) * vnsr / vmyo + idiff * vss / vmyo)
  d(Ca_ss)/dtime = bss * ((-ICaL) * AF / (vss * 2) + irelcicr * vjsr / vss - idiff)
  d(Ca_nsr)/dtime = iup - itr * vjsr / vnsr - ileak
  d(Ca_jsr)/dtime = bcsqn * (itr - irelcicr)
  bcsqn = 1 / (1 + kmcsqn * csqnbar / (Ca_jsr + kmcsqn)^2)
  bmyo = 1 / (1 + cbar * kmc / (Ca_i + kmc)^2 + kmt * tbar / (Ca_i + kmt)^2)
  bss = 1 / (1 + BSRmax * KmBSR / (KmBSR + Ca_ss)^2 + BSLmax * KmBSL / (KmBSL + Ca_ss)^2)